AglR regulon
Oceanicola granulosus HTCC2516, RegPrecise 3

Biological process: Alpha-glucosides utilization
Effector: Alpha-glucoside; Maltose; Sucrose; Trehalose
Regulator family: LacI
Regulator locus tag: OG2516_02414
Regulog: AglR - Rhodobacterales
Regulator type: Transcription factor
Regulation mode: repressor
Size: 7 genes in 2 operons
Method: comparative genomics reconstruction; positions are relative to the first gene's start codon

Regulated operons:
Operon aglR-glk
  Sites: GGATCAAAGCGCTTTGGACG at -194 (score 6.1); CTCCTAAAGCGCTTTGGAAG at -28 (score 5.1)
  aglR (OG2516_02414): Transcriptional regulator of alpha-glucoside utilization, LacI family
  glk (OG2516_02409): Glucokinase (EC 2.7.1.2)
Operon aglE-aglF-aglG-aglA-aglK
  Site: CGTCCAAAGCGCTTTGATCC at -96 (score 6.1)
  aglE (OG2516_02419): Alpha-glucoside ABC transporter periplasmic sugar-binding protein
  aglF (OG2516_02424): Alpha-glucoside ABC transporter permease protein
  aglG (OG2516_02429): Alpha-glucoside ABC transporter permease protein
  aglA (OG2516_02434): Alpha-glucosidase AglA
  aglK (OG2516_02439): Alpha-glucoside ABC transporter ATP-binding protein
